POLR1G (CD3e molecule, epsilon associated protein)
Signalling relations curated in SPIKE. Organism: Homo sapiens.

Upstream: PRKDC regulates (effect not stated) POLR1G by phosphorylation [Olsen 2010, PMID 20068231]
Upstream: ATM regulates (effect not stated) POLR1G by phosphorylation [Olsen 2010, PMID 20068231] [Matsuoka 2007, PMID 17525332]
Interacts with: NFKBIB (Y2H) [PMID 14743216, 17145710]